Plant Extracts
Oryzias latipes, Comparative Toxicogenomics Database, MeSH D010936

Plant Extracts results in increased expression of mRNA:
- ECE1, EDN1, GATA2 (PMID 20707411)
